Receptor: TFR1
Organism: Homo sapiens

Ligands in cell-cell communication lists:
- Iron: listed by MEBOCOST; metabolite receptor; PMID 24847265